MNXR177461: RXN-9317.c

Reaction: harmaline + a demethylated methyl acceptor = Methylated-methyl-acceptors + harmalol
Not balanced or not checked.
Compounds:
- harmaline (MNXM4609; chebi:28172), C13H14N2O, charge 0, SMILES COC1=CC2=C(C=C1)C1=C(N2)C(C)=NCC1
- a demethylated methyl acceptor (MNXM96057; metacycM:Demethylated-methyl-acceptors), H4*, charge 0, SMILES [H][*]([H])([H])[H]
- Methylated-methyl-acceptors (MNXM730257; seedM:cpd27518), CH3*, charge 0, SMILES [*]C([H])([H])[H]
- harmalol (MNXM8697; chebi:27943), C12H12N2O, charge 0, SMILES CC1=NCCC2=C1NC1=C2C=CC(O)=C1

The same reaction in each source database:
- ModelSEED rxn25499 (RXN-9317.c): Harmalol + Methylated-methyl-acceptors = Harmaline + Demethylated-methyl-acceptors
